Pathway: galactose metabolism
Organism: Clostridium beijerinckii (strain ATCC 51743 / NCIMB 8052) (Clostridium acetobutylicum)

Class: Carbohydrate metabolism

Member: Galactokinase, gene galK (Cbei_4419), UniProt A6M1P8, EC 2.7.1.6
  alpha-D-galactose + ATP = alpha-D-galactose 1-phosphate + ADP + H(+) [RHEA:13553]
  Location: Cytoplasm
  Function: Catalyzes the transfer of the gamma-phosphate of ATP to D-galactose to form alpha-D-galactose-1-phosphate (Gal-1-P).
  Evidence for the pathway: by sequence model
